KBTBD7: innate immunity interactions
Curated in InnateDB. Organism: Homo sapiens.

CUL3 interacts with KBTBD7 (physical association). affinity chromatography technology, PMID 20562859; affinity chromatography technology, PMID 21145461; anti tag coimmunoprecipitation, epithelial cell, embryonic kidney cell line, PMID 21145461
ZFP41 interacts with KBTBD7 (physical association). anti tag coimmunoprecipitation, epithelial cell, embryonic kidney cell line, PMID 26186194